cellulose degradation locus of Ruminiclostridium cellulolyticum (PUL0224)
============================================================

Experimentally studied polysaccharide utilization locus (dbCAN-PUL).
Substrate: cellulose
Direction: degradation
Organism: Ruminiclostridium cellulolyticum
Genome: NC_011898.1, 1502003-1537237
Loci: CCEL_RS06150-CCEL_RS06225
Evidence: RT-PCR, qRT-PCR, ion trap liquid chromatography, mass spectrometry, target decoy database analysis, high performance anion exchange chromatography
PMID: 23418511+20013800
CAZyme families: CE1|CBM6,GH10|CBM6,GH146|CBM22,GH27|CBM6,GH2|CBM6,GH30_8|CBM6,GH43_10|CBM91|CBM6,GH43_16|CBM6,GH43_29|CBM6,GH59|CBM6,GH62|CBM6,GH62|CBM6|CE6,GH95|CBM32|CBM6
Paper: A two-component system (XydS/R) controls the expression of genes encoding CBM6-containing proteins in response to straw in Clostridium cellulolyticum. 23418511, PLoS One. 2013;8(2):e56063. doi: 10.1371/journal.pone.0056063. Epub 2013 Feb 13.

The composition of the cellulosomes (multi enzymatic complexes involved in the degradation of plant cell wall polysaccharides) produced by Clostridium cellulolyticum differs according to the growth substrate. In particular, the expression of a cluster of 14 hemicellulase-encoding genes (called xyl-doc) seems to be induced by the presence of straw and not of cellulose. Genes encoding a putative two-component regulation system (XydS/R) were found upstream of xyl-doc. First evidence for the involvement of the response regulator, XydR, part of this two-component system, in the expression of xyl-doc genes was given by the analysis of the cellulosomes produced by a regulator overproducing strain when grown on cellulose. Nano-LC MS/MS analysis allowed the detection of the products of all xyl-doc genes and of the product of the gene at locus Ccel_1656 predicted to bear a carbohydrate binding domain targeting hemicellulose. RT-PCR experiments further demonstrated that the regulation occurs at the transcriptional level and that all xyl-doc genes are transcriptionally linked. mRNA quantification in a regulator knock-out strain and in its complemented derivative confirmed the involvement of the regulator in the expression of xyl-doc genes and of the gene at locus Ccel_1656 in response to straw. Electrophoretic mobility shift assays using the purified regulator further demonstrated that the regulator binds to DNA regions located upstream of the first gene of the xyl-doc gene cluster and upstream of the gene at locus Ccel_1656.

Genes in order:

CCEL_RS06150, 1-1467 (+): transporter, TC 9.B.33.1.1
CCEL_RS06155, 1489-3087 (+): transcription factor, HTH_AraC,HTH_AraC,DBD-SUPERFAMILY + 0036286,DBD-SUPERFAMILY + 0035607
CCEL_RS06160, 3660-5267 (+): CAZyme, GH43_16 + CBM6
CCEL_RS06165, 5373-6998 (+): CAZyme, GH10 + CBM6
CCEL_RS06170, 7066-8640 (+): CAZyme, GH43_29 + CBM6
CCEL_RS06175, 8663-10135 (+): CAZyme, CE1 + CBM6
CCEL_RS06180, 10211-12451 (+): CAZyme, GH43_10 + CBM91 + CBM6
CCEL_RS06185, 12535-14145 (+): CAZyme, GH62 + CBM6
CCEL_RS06190, 14220-15749 (+): CAZyme, GH43_29 + CBM6
CCEL_RS06195, 15838-18705 (+): CAZyme, GH146 + CBM22
CCEL_RS06200, 18814-20628 (+): CAZyme, GH27 + CBM6
CCEL_RS06205, 20658-24026 (+): CAZyme, GH59 + CBM6
CCEL_RS06210, 24090-27137 (+): CAZyme, GH2 + CBM6
CCEL_RS06215, 27198-29540 (+): CAZyme, GH62 + CBM6 + CE6
CCEL_RS06220, 29757-33251 (+): CAZyme, GH95 + CBM32 + CBM6
CCEL_RS06225, 33346-35235 (+): CAZyme, GH30_8 + CBM6